Cry1 (MGI:MGI:1270841)
GO-CAM causal activity model. Organism: Mus musculus.

Annotated activities:
- Cry1 acts causally upstream of or within circadian rhythm [mutant phenotype: PMID 12024206]
Other statements:
- Cry1 (located in mitochondrion) [high throughput direct assay: PMID 18614015]
- Cry1 (located in nucleus) [direct assay: PMID 12832412]